Candidate Homo sapiens genes, from OCR of the figure and alias matching: MAPRE3, BPGM, GAREM2, EGR2, GRIA3, MPZL2, NEK3, ABL2, MLANA, SACK1D, SST, ENDOD1, SCUBE1, SFN, JUNB, GCM1, RGS14, MAFF, MAFG, ALS2, BBC3, AIR, RRAS, INSIG1, RRAD, CS, WAS, LTB, IL12A, CD40, TCN2, RB1, CDCA2, TTC32, ARHGAP22, CCDC61, ARID3A, FOXL1, MORC3, SUGP2, MSC, KLC2, GRHL3, TNF, NCAPG, PSMB3, PTCHD4, CCL24, CDH22, AKAP11, KIF21A, PPFIBP1, STK10, LCN2, CCM2, GZMB, TIFA, MVK, KLF17, SCLY, UTP3, NBN, FXYD4, MAL, RNMT, MKX, MX1, LEO1

Caption: Lung transcriptome changes by prenatal sulforaphane (SFN) and affected biological functions and molecular networks predicted by pathway analyses in wild-type (Nrf2+/+) and Nrf2-deficient (Nrf2−/−) neonates. (A) Prenatal SFN changed lung transcriptome differentially in air-exposed Nrf2+/+ (n = 523) and in Nrf2−/− (n = 918) neonates with 17 genes in common at postnatal day 4 (PND4). Pathway analysis demonstrated that mitogen-activated protein kinase (MAPK) cascade including extracellular-signal-regulated kinase (ERK) may play central roles in SFN-altered cell survival and organ growth and development transcriptome in Nrf2+/+ lungs. In Nrf2−/− lungs, SFN mainly modulated genes facilitating cell morphology and cellular maintenance. (B) In neonate lungs exposed to hyperoxia (O2), transcriptome changes by maternal SFN in Nrf2+/+ (n = 258) and Nrf2−/− (n = 239) were different. Pathway analysis indicated that prenatal SFN effect in O2-exposed Nrf2+/+ neonate lung favors to inhibit cell death and potentiate a network of tissue development (C), while SFN in Nrf2−/− neonate lungs may inhibit upstream regulators such as tumor necrosis factor ligand (e.g., TNF12) to suppress inflammatory response genes and activate cell-to-cell signaling and cellular maintenance network genes (D). In both strains of neonates exposed hyperoxia, nuclear factor kappa-light-chain-enhancer of activated B cells (NF-κB) and/or MAPK/AP-1 were predicted to play central roles in crosstalk of SFN-affected lung genes and their influence on cell/tissue functions. Molecular color and its intensity indicate up (red) or down (green) regulation degree of the genes by prenatal SFN compared to prenatal PBS after air or O2 exposure in each genotype. Ingenuity Pathway Analysis and GeneSpring software were used for data analyses.
Paper: Murine Neonatal Oxidant Lung Injury: NRF2-Dependent Predisposition to Adulthood Respiratory Viral Infection and Protection by Maternal Antioxidant. Hye-Youn Cho, et al. Antioxidants (Basel). 2021 Dec;10(12):1874. PMC8698620, F8
Pathway figure: Murine Neonatal Oxidant Lung Injury: NRF2-Dependent Predisposition to Adulthood Respiratory Viral Infection and Protection by Maternal Antioxidant
